Pentose phosphate pathway in Nitrosospira multiformis (strain ATCC 25196 / NCIMB 11849 / C 71)

Class: Carbohydrate degradation

Sub-pathway: D-ribose 5-phosphate from D-ribulose 5-phosphate (non-oxidative stage)
Step 1 of 1: Ribose-5-phosphate isomerase A, gene rpiA (Nmul_A0436), UniProt Q2YBX7, EC 5.3.1.6
  aldehydo-D-ribose 5-phosphate = D-ribulose 5-phosphate [RHEA:14657]
  Function: Catalyzes the reversible conversion of ribose-5-phosphate to ribulose 5-phosphate.
  Evidence for the pathway: by sequence model
